Category: M38 metallopeptidases
Organism: Homo sapiens
Source: HGNC, mainclass

Members (8):
- AMDHD1, CRMP1, DPYS, DPYSL2, DPYSL3, DPYSL4, DPYSL5, GDA